Reaction: 12-oxo-(9Z)-dodecenoate [side 1] = 12-oxo-(9Z)-dodecenoate [side 2]
Mass and charge balanced. Transport between compartments.

The same reaction in each source database:
- ModelSEED: 12-Oxo-9(Z)-dodecenoic acid [outside] = 12-Oxo-9(Z)-dodecenoic acid [inside]

Names: TRANS-RXNAVI-26408.ce.brachyexp.12-OXO-CIS-9-DODECENOATE_12-OXO-CIS-9-DODECENOATE

Source identifiers: ModelSEED rxn29346
MetaNetX MNXR178688
